histamine 7tm a
Organism: Homo sapiens
Source: HPMR, functional category of intercellular communication
Parent category: receptor

Members (5):
GPR52, HRH1, HRH2, HRH3, HRH4